Identifying gene variants underlying the pathogenesis of diabetic retinopathy based on integrated genomic and transcriptomic analysis of clinical extreme phenotypes
Identifying gene variants underlying the pathogenesis of diabetic retinopathy based on integrated genomic and transcriptomic analysis of clinical extreme phenotypes. Qiaoling Song, et al. Front Genet. 2022;13:929049. PMC9399422, F6

Disease and function network of upregulated differently expressed genes (DEGs) verified by Gene Expression Omnibus (GEO) data of patients with diabetic retinopathy (DR). (A) the disease and function analysis using ingenuity pathway analysis software of the overlapped upregulated DEGs of DR vs. non-DR (DM) and GEO datasets, including GSE102485, GSE94019, and GSE60436, and the direct and indirect interactions with the putatively susceptible differentially mutant genes (DMGs) of DR vs. DM. (B) the intersection analysis of the overlapped upregulated DEGs of DM–DR vs. DM with GEO datasets and the enriched DMGs of DM–DR vs. DM.

Candidate Homo sapiens genes, from OCR of the figure and alias matching: CUX2, ARHGAP20, HLA-W, IL1B, MCAM, ARHGEF17, PCDH1, POM121, POM121C, BMP2, NPHP3, DSE, PLEKHG7, COBLL1, EVC2, TBC1D1, TMEM119, SLC38A11, OTOR, PAPSS2
Candidate Mus musculus genes, from OCR of the figure and alias matching: Cux2, Arhgap20, Mcam, Arhgef17, Krt88, Pcdh1, Pom121, lg, Bmp2, Nphp3, Dse, Cobll1, Evc2, Tbc1d1, Tmem119, Slc38a11, Otor, Papss2, dm
